Organism: Salmonella arizonae (strain ATCC BAA-731 / CDC346-86 / RSK2980)

Sub-pathway: 3-deoxy-D-manno-octulosonate from D-ribulose 5-phosphate
Step 2 of 3: 2-dehydro-3-deoxyphosphooctonate aldolase, gene kdsA (SARI_01181), UniProt A9MPA5, EC 2.5.1.55
  D-arabinose 5-phosphate + phosphoenolpyruvate + H2O = 3-deoxy-alpha-D-manno-2-octulosonate-8-phosphate + phosphate [RHEA:14053]
  Location: Cytoplasm
  Evidence for the pathway: by sequence model

Pathway: 3-deoxy-D-manno-octulosonate biosynthesis (carbohydrate biosynthesis) in Salmonella arizonae (strain ATCC BAA-731 / CDC346-86 / RSK2980).
